Reactions and enzymes of one metabolic pathway
- (2S)-3-sulfopropanediol sulfolyase (EC 4.4.1.41): (2S)-2,3-dihydroxypropane-1-sulfonate = hydroxyacetone + sulfite
   note: natural substrates
   ids: MetaCyc RXN-22108; BRENDA BR53308
Gene names in square brackets are Swiss-Prot proteins with that EC number.

Pathway: 3-sulfopropanediol degradation III (MetaCyc pathway; reactions matched in BKMS-react)